Ortholog: two-component system, NarL family, nitrate/nitrite sensor histidine kinase NarQ
KEGG ortholog K07674
Symbol: narQ
EC: 2.7.13.3

Pathways
* Two-component system (map02020)

Functional classification
* KEGG Orthology (KO) > Brite Hierarchies > Protein families: metabolism > Protein kinases
* KEGG Orthology (KO) > Brite Hierarchies > Protein families: signaling and cellular processes > Two-component system
* Enzymes > 2. Transferases > 2.7  Transferring phosphorus-containing groups > 2.7.13  Protein-histidine kinases > 2.7.13.3  histidine kinase
* Protein kinases > Histidine kinases > NarL family
* Two-component system > NarL family > NarQ-NarP (nitrate respiration)

Genes in model organisms
* Escherichia coli K-12 MG1655: narQ

Cross-references
* COG: COG3850
* GO: 0000155

References
* Noriega CE et al. Autophosphorylation and dephosphorylation by soluble forms of the nitrate-responsive sensors NarX and NarQ from Escherichia coli K-12. J Bacteriol 190:3869-76 (2008) doi:10.1128/JB.00092-08
